A biochemical reaction

Equation
beta-D-Fructose 2,6-bisphosphate + H2O <=> beta-D-Fructose 2-phosphate + Orthophosphate

Compounds
- H2O (C00001, H2O)
- Orthophosphate (C00009, H3PO4)
- beta-D-Fructose 2,6-bisphosphate (C00665, C6H14O12P2)
- beta-D-Fructose 2-phosphate (C03267, C6H13O9P)

Substrate-product pairs
- beta-D-Fructose 2,6-bisphosphate / beta-D-Fructose 2-phosphate (RC00017)

Pathways
- Fructose and mannose metabolism (map00051)
- Metabolic pathways (map01100)

The reaction described above: D-fructose-2,6-bisphosphate 6-phosphohydrolase
KEGG reaction R02730

Enzymes
- fructose-2,6-bisphosphate 6-phosphatase (EC 3.1.3.54)

Cross-references
- RHEA: 13336
